chlorcyclizine
Homo sapiens, Comparative Toxicogenomics Database, MeSH C084597

Chlorcyclizine results in increased expression of mRNA:
- ASAH1, DEPP1, FABP1, FNDC4, GDPD3, HPN, INHBE, LSS, NR0B2, NUPR1, SERPINA3, WIPI1 (PMID 15342952)

Chlorcyclizine results in decreased expression of mRNA:
- SLC2A3, TAGLN (PMID 15342952)
